Candidate Homo sapiens genes, from OCR of the figure and alias matching: ZEB1, KLF11, MZF1, CLDND1, KLF2

Caption: Zinc finger proteins (ZNF) associated with protective effects against ischemic insults. KLF2 and KLF11 maintain the function of blood brain barrier (BBB) by regulating the occludin in the vascular endothelial cells. KLF11 and MCPIP-1 reduce the level of inflammatory factors by negatively regulating NF-κB pathway, thus protecting BBB. MZFI promotes TJs synthesis by increasing the mRNA and protein expression levels of its potential binding site CLDND1, and regulates vascular permeability.
Paper: Zinc Finger Proteins in Neuro-Related Diseases Progression. Siyuan Bu, et al. Front Neurosci. 2021;15:760567. PMC8637543, F2
Pathway figure: Zinc Finger Proteins in Neuro-Related Diseases Progression
